Text mining of the figure suggests these Homo sapiens genes: SMAD3, SMAD2, SMAD4, FOXP3

Caption: Proposed mechanism of ESA‐mediated downregulation of Foxp3 in regulatory T cells. ESA down‐regulates the expression of P‐Smad2/Smad3 via the inactivation of TßRII. Then, it may contribute to the down regulation of Smad4, leading to the diminished Foxp3. Ultimately, the reduced Foxp3 might be responsible for the abortion caused by ESA.
Paper: Chinese 1 strain of Toxoplasma gondii excreted–secreted antigens negatively modulate Foxp3 via inhibition of the TGFßRII/Smad2/Smad3/Smad4 pathway. Jinling Chen, et al. J Cell Mol Med. 2017 Sep;21(9):1944-1953. PMC5571543, F8
Pathway figure: Proposed mechanism of ESA‐mediated downregulation of Foxp3 in regulatory T cells
